uroporphyrinogen-III C-methyltransferase (EC 2.1.1.107): catalytic mechanism

The reference protein (CysG) covers three different domains/functions each component of which can be found as independent proteins in other organisms. This entry relates to the uroporphyrinogen-III C-methyltransferase function (residues 216-448 in the reference protein). This catalytic site catalyses two sequential methylation reactions using S-andenosyl-L-methionine (SAM), the first forming precorrin-1 and the second leading to the formation of precorrin-2. It is the first of three steps leading to the formation of siroheme from uroporphyrinogen III.
Reference protein: Siroheme synthase, cysG (P25924) of Salmonella typhimurium (strain LT2 / SGSC1412 / ATCC 700720)
Reaction: uroporphyrinogen III(8-) (CHEBI:57308) + 2 S-adenosyl-L-methionine zwitterion (CHEBI:59789) => hydron (CHEBI:15378) + 2 S-adenosyl-L-homocysteine zwitterion (CHEBI:57856) + precorrin-2(7-) (CHEBI:58827)

Catalytic residues:
- Asp248 (Asp248 in PDB 1pjq chain A, CATH 3.40.1010.10): electrostatic stabiliser, proton acceptor, proton donor
- Lys270 (Lys270 in PDB 1pjq chain A, CATH 3.40.1010.10): electrostatic stabiliser
- Met382 (Met382 in PDB 1pjq chain A, CATH 3.30.950.10): electrostatic stabiliser

Mechanism proposal 1 (rating 3 of 3): The methyl transfers occur through SN2 type reactions in which the incoming methyl group undergoes stereochemical inversion. The nitrogen lone pair of ring A activates carbon C2 which subsequently performs nucleophilic attack on the methyl group bound to the sulfur of SAM. Asp248 carboxylate group abstracts a proton from the tetrapyrrole ring. Lys270 could serve as a general acid to promote tautomerization of the tetrapyrrole, facilitating proton abstraction by Asp248. The resultant rearrangement of double bonds (C1-NH+ and C3-C4 to C20-C1 and C4-C5 respectively) forms precorrin-1. The resultant S-adenosyl-L-homocystine (SAH) and precorrin-1 are lost from the active site followed by binding of new SAM and precorrin-1 in a new orientation placing C7 in the correct position for methylation. The above process is repeated at C7, forming a second SAH and precorrin-2.
Step 1. A methyl group from SAM is added to C2 of the pyrrole ring in a biomolecular nucleophilic substitution reaction.
Step 2. Asp 248 accepts a proton from the intermediate, causing tautomerization of the tetrapyrrole.
Step 3. Further tautomerization of the enamine occurs and precorrin 1 is formed.
Step 4. A methyl group is added to precorrin-1 by SAM in a bimolecular nucleophilic substitution reaction.
Step 5. Asp248 deprotonates the intermediate. Subsequent rearrangement of the resulting enamine double bond forms precorrin 2.
Step 6. In an inferred step Asp248 is deprotonated to regenerate the native state of the enzyme.
Chemical components: overall product formed, bimolecular nucleophilic substitution, native state of enzyme regenerated, tautomerisation (not keto-enol), overall reactant used, intermediate formation, proton transfer
References: Structure of a closed-form uroporphyrinogen-IIIC-methyltransferase fromThermus thermophilus (PMID:15983414); Structure/Function Studies on a S-Adenosyl-l-methionine-dependent Uroporphyrinogen III C Methyltransferase (SUMT), a Key Regulatory Enzyme of Tetrapyrrole Biosynthesis (PMID:15522295); CysG structure reveals tetrapyrrole-binding features and novel regulation of siroheme biosynthesis (PMID:14595395)
